Kinetic measurements of one enzymatic reaction
Homo sapiens: F-actin monooxygenase (EC 1.14.13.225), ACTA1 (P68135), MICAL1 (Q8TDZ2). Source: Kinetic and spectroscopic characterization of the putative monooxygenase domain of human MICAL-1 (PMID 21864500).
  - forward direction; cofactor FAD
  values for mutant residues 1-496 C-terminal His6-tag, pH 7.0, 25.0 °C: Km(NADH) 4.61e-05 M
  values for mutant residues 1-496 C-terminal His6-tag, pH 8.0, 25.0 °C: Km(NADH) 0.000134 M, kcat(NADH) 7.21 s^-1, kcat/Km(NADH) 5.4e+04 M^-1 s^-1

Reaction: NADH + H+ + O2 + [F-actin]-L-methionine <-> NAD+ + H2O + [F-actin]-L-methionine-(R)-S-oxide (SABIO-RK)